Caption: Photosystem I (PSI) receives electrons from photosystem II via plastocyanin (PC) and directs them to ferredoxin (Fd), which give them either to the ferredoxin NADP+ oxidoreductase (FNR) for NADPH production or directly to the two P450 enzymes (P450s). The two membrane-bound P450s hydroxylate the substrate in two consecutive steps, and this is followed by glycosylation by a soluble glucosyltransferase (GT) to form the final stable product. The novel aspect of this approach is that photosynthetic reducing power, in the form of reduced ferredoxin, is used directly by a novel biosynthetic pathway to produce the product without the need for numerous energy consuming metabolic conversions.
Paper: Chloroplast evolution, structure and functions. Poul Erik Jensen, et al. F1000Prime Rep. 2014;6:40. PMC4075315, F3
Pathway figure: Schematic representation of a light-driven metabolon introduced into the thylakoids
